source_unaltered (SBML model, repository sybila/biodivine-boolean-models)

Organism: Homo sapiens


Species
- ASC:MAVS:TRAF3_complex_cell: symbol csa29; levels 0-1; UniProt Q9ULZ3 PYCARD; UniProt Q13114 TRAF3
- NLRP3:SUGT1:HSP90_complex: symbol csa6; levels 0-1; UniProt P08238 HSP90AB1; UniProt Q96P20 NLRP3; UniProt Q9Y2Z0 SUGT1
- TRAF3:SARS Orf3a_complex_cell: symbol csa30; levels 0-1; fixed; UniProt P59632; UniProt Q13114 TRAF3
- NLRP3 oligomer:ASC:proCaspase1_complex: symbol csa10; levels 0-1; UniProt P29466 CASP1; UniProt Q9ULZ3 PYCARD; UniProt Q96P20 NLRP3
- Caspase-1 Tetramer_complex: symbol csa5; levels 0-1; UniProt P29466 CASP1
- TXNIP:NLRP3_complex: symbol csa3; levels 0-1; UniProt Q9H3M7 TXNIP; UniProt Q96P20 NLRP3
- CASP1(120-197):CASP1(317-404)_complex: symbol csa7; levels 0-1; UniProt P29466 CASP1
- ASC:MAVS:TRAF3_complex_cell: symbol csa27; levels 0-1; UniProt Q9ULZ3 PYCARD; UniProt Q13114 TRAF3
- NF-KB COMPLEX:IKBA_complex: symbol csa21; levels 0-1; UniProt P19838 NFKB1
- Nf-KB Complex_complex_cell: symbol csa22; levels 0-1; UniProt P19838 NFKB1; UniProt Q00653 NFKB2
- Nf-KB Complex_complex_nucleus: symbol csa23; levels 0-1; UniProt P19838 NFKB1; UniProt Q00653 NFKB2
- Thioredoxin:TXNIP_complex: symbol csa1; levels 0-1; UniProt P10599 TXN; UniProt Q9H3M7 TXNIP
- ASC:MAVS_complex: symbol csa28; levels 0-1; UniProt Q9ULZ3 PYCARD
- TRAF3:SARS Orf3a_complex_cell: symbol csa24; levels 0-1; UniProt P59632; UniProt Q13114 TRAF3
- SUGT1:HSP90AB1_complex: symbol csa4; levels 0-1; UniProt P08238 HSP90AB1; UniProt Q9Y2Z0 SUGT1
- Reactive Oxygen Species_simple_molecule: symbol sa1; levels 0-1; CHEBI:26523
- Orf3a: symbol sa3; levels 0-1; fixed; UniProt P59632
- TXN_cell: symbol sa7; levels 0-1; fixed; UniProt P10599 TXN
- TXNIP: symbol sa8; levels 0-1; UniProt Q9H3M7 TXNIP
- proIL-18_cell: symbol sa14; levels 0-1; UniProt Q14116 IL18
- proIL-1B_cell: symbol sa15; levels 0-1; UniProt P01584 IL1B
- IL-18_cell: symbol sa16; levels 0-1; UniProt Q14116 IL18
- IL-1B_cell: symbol sa17; levels 0-1; UniProt P01584 IL1B
- proIL-18_cell: symbol sa18; levels 0-1; UniProt Q14116 IL18
- IL-18_default_compartment: symbol sa20; levels 0-1; UniProt Q14116 IL18
- IL-1B_default_compartment: symbol sa21; levels 0-1; UniProt P01584 IL1B
- CTSG: symbol sa26; levels 0-1; fixed; UniProt P08311 CTSG
- IKBA_phosphorylated_phosphorylated: symbol sa82; levels 0-1; fixed
- p50: symbol sa83; levels 0-1; UniProt P19838 NFKB1
- p105_ubiquitinated: symbol sa84; levels 0-1; UniProt P19838 NFKB1
- p65: symbol sa86; levels 0-1; fixed; UniProt Q00653 NFKB2
- PAMPs_phenotype: symbol sa90; levels 0-1; fixed; GO:0002221
- DAMPs_phenotype: symbol sa91; levels 0-1; fixed; GO:0002221
- NLRP3: symbol sa92; levels 0-1; fixed; UniProt Q96P20 NLRP3
- proIL-18_rna: symbol sa93; levels 0-1; GeneID 3606
- proIL-1B_rna: symbol sa94; levels 0-1; GeneID 3553
- TRAF3: symbol sa99; levels 0-1; UniProt Q13114 TRAF3
- MAVS: symbol sa102; levels 0-1; UniProt Q7Z434 MAVS
- ASC: symbol sa104; levels 0-1; fixed; UniProt Q9ULZ3 PYCARD
- NLRP3 Elicitor Small Molecules_simple_molecule: symbol sa135; levels 0-1; fixed; CHEBI:46661; CHEBI:16336; CHEBI:30563
- NLRP3 Elicitor Proteins: symbol sa136; levels 0-1; fixed; UniProt P05067 APP; UniProt P09616 hly
- E_Golgi apparatus: symbol sa140; levels 0-1; fixed; UniProt P59637 E
- Ca2+_ion: symbol sa142; levels 0-1; CHEBI:29108
- E_endoplasmic reticulum-Golgi intermediate compartment: symbol sa146; levels 0-1; fixed; UniProt P59637 E
- Heme_simple_molecule: symbol sa152; levels 0-1; fixed; CHEBI:30413
- NADPH_simple_molecule: symbol sa153; levels 0-1; fixed; CHEBI:16474
- O2_simple_molecule: symbol sa154; levels 0-1; fixed; CHEBI:15379
- NADP+_simple_molecule: symbol sa155; levels 0-1; CHEBI:18009
- Biliverdin_simple_molecule: symbol sa156; levels 0-1; CHEBI:17033
- H2O_simple_molecule: symbol sa157; levels 0-1; CHEBI:15377
- CO_simple_molecule: symbol sa158; levels 0-1; CHEBI:17245
- HMOX1: symbol sa161; levels 0-1; fixed; UniProt P09601 HMOX1
- Fe2+_ion: symbol sa163; levels 0-1; CHEBI:29033
- Orf9b: symbol sa165; levels 0-1; fixed; UniProt P59636
- CASP1_cell: symbol sa170; levels 0-1
- CASP1_cell: symbol sa171; levels 0-1
- proIL-1B_cell: symbol sa172; levels 0-1; UniProt P01584 IL1B
- TXN_cell: symbol sa175; levels 0-1; UniProt P10599 TXN

Logical rules
- ASC:MAVS:TRAF3_complex_cell (csa29): level 1 if csa28 = 1 and sa99 = 1; otherwise 0
   inputs: ASC:MAVS_complex (activates), TRAF3 (activates)
   PMID 25847972
   MAVS serves as a scaffold to recruit the E3 ubiquitin ligase TRAF3.
- NLRP3:SUGT1:HSP90_complex: level 1 if sa92 = 1 and csa4 = 1; otherwise 0
   inputs: NLRP3 (activates), SUGT1:HSP90AB1_complex (activates)
   https://identifiers.org/reactome:R-HSA-873951.2 Reactome ID: R-HSA-873951.2
- NLRP3 oligomer:ASC:proCaspase1_complex: level 1 if csa10 = 1 and sa26 = 1 or csa27 = 1 or (sa91 = 1 or sa90 = 1 or sa135 = 1 or sa136 = 1 or sa1 = 1 or csa3 = 1 or sa142 = 1) and csa6 = 1; otherwise 0
   inputs: NLRP3 oligomer:ASC:proCaspase1_complex (activates), CTSG (activates), ASC:MAVS:TRAF3_complex_cell (csa27) (activates), NLRP3:SUGT1:HSP90_complex (activates), DAMPs_phenotype (activates), PAMPs_phenotype (activates), NLRP3 Elicitor Small Molecules_simple_molecule (activates), NLRP3 Elicitor Proteins (activates), Reactive Oxygen Species_simple_molecule (activates), TXNIP:NLRP3_complex (activates), Ca2+_ion (activates)
   PMID 25847972, PMID 25847972, PMID 25847972, PMID 25847972, PMID 29789363, PMID 26331680
   ASC and NLRP3 recruit procaspase-1 (inactive) through the ASC CARD domain. (Guan et. al 2015). https://identifiers.org/reactome:R-HSA-844612.2 Reactome ID: R-HSA-844612.2 https://identifiers.org/reactome:R-HSA-448678.3 Reactome ID: R-HSA-448678.3 Active NLP3 oligomers recruit ASC through pyrin domain (PYD) interaction (Guan et. al. 2015) https://identifiers.org/reactome:R-HSA-844610.2 Reactome ID: R-HSA-844610.2 ASC undergoes K63-linked ubiquitination by TRAF3. This encourages ASCspeck formation and inflammasome assembly (Guan et. al. 2015).. NLRP3 serves as the sensor for inflammasome activat
- Caspase-1 Tetramer_complex: level 1 if csa7 = 1; otherwise 0
   inputs: CASP1(120-197):CASP1(317-404)_complex (activates)
   https://identifiers.org/reactome:R-HSA-448702.2 Reactome ID: R-HSA-448702.2
- TXNIP:NLRP3_complex: level 1 if sa92 = 1 and sa8 = 1; otherwise 0
   inputs: NLRP3 (activates), TXNIP (activates)
   https://identifiers.org/reactome:R-HSA-1250272.3 Reactome ID: R-HSA-1250272.3
- CASP1(120-197):CASP1(317-404)_complex: level 1 if csa10 = 1 and sa26 = 1 or csa10 = 1 and sa26 = 1; otherwise 0
   inputs: NLRP3 oligomer:ASC:proCaspase1_complex (activates), CTSG (activates)
   https://identifiers.org/reactome:R-HSA-448673.1 Reactome ID: R-HSA-448673.1 https://identifiers.org/reactome:R-HSA-448678.3 Reactome ID: R-HSA-448678.3 https://identifiers.org/reactome:R-HSA-448678.3 Reactome ID: R-HSA-448678.3
- ASC:MAVS:TRAF3_complex_cell (csa27): level 1 if csa29 = 1 and csa24 = 1; otherwise 0
   inputs: ASC:MAVS:TRAF3_complex_cell (csa29) (activates), TRAF3:SARS Orf3a_complex_cell (csa24) (activates)
   PMID 25847972, PMID 31034780
   ASC undergoes K63-linked ubiquitination by TRAF3. This encourages ASCspeck formation and inflammasome assembly (Guan et. al. 2015). TRAF3-dependant ubiquitination of ASC is enhanced by SARS Orf3a, leading to robust secretion of IL-1B in cell line models (Siu et. al. 2019).
- NF-KB COMPLEX:IKBA_complex: level 1 if sa82 = 1 and csa22 = 1; otherwise 0
   inputs: IKBA_phosphorylated_phosphorylated (activates), Nf-KB Complex_complex_cell (activates)
   IKBA sequestration of p50:p65 heterodimer inhibits translocation of Nf-kB complex to nucleus.
- Nf-KB Complex_complex_cell: level 1 if sa83 = 1 and sa86 = 1; otherwise 0
   inputs: p50 (activates), p65 (activates)
   PMID 31034780
- Nf-KB Complex_complex_nucleus: level 1 if csa22 = 1 and csa21 = 0; otherwise 0
   inputs: Nf-KB Complex_complex_cell (activates), NF-KB COMPLEX:IKBA_complex (inhibits)
   Reactome ID: R-HSA-2730894.4
- Thioredoxin:TXNIP_complex: level 1 if sa8 = 1 and sa7 = 1; otherwise 0
   inputs: TXNIP (activates), TXN_cell (sa7) (activates)
   Reactome ID: R-HSA-1250264.2
- ASC:MAVS_complex: level 1 if sa104 = 1 and sa102 = 1; otherwise 0
   inputs: ASC (activates), MAVS (activates)
   PMID 25847972
   MAVS is activated by RIG-I and MDA5 in response to dsRNA detection in the cytoplasm. MAVS then binds ASC (Guan et. al. 2015).
- TRAF3:SARS Orf3a_complex_cell (csa24): level 1 if sa3 = 1 and sa99 = 1; otherwise 0
   inputs: Orf3a (activates), TRAF3 (activates)
   PMID 31034780
   Orf3a contains a TRAF3 binding domain located at aa 36-40. In human cell line models, TRAF3 binding is necessary for Orf3a-mediated activation of NF-kB and the NLRP3 inflammasome (Siu et. al. 2019).
- SUGT1:HSP90AB1_complex: level 1 if (sa91 = 1 or sa90 = 1 or sa135 = 1 or sa136 = 1 or sa1 = 1 or csa3 = 1 or sa142 = 1) and csa6 = 1; otherwise 0
   inputs: NLRP3:SUGT1:HSP90_complex (activates), DAMPs_phenotype (activates), PAMPs_phenotype (activates), NLRP3 Elicitor Small Molecules_simple_molecule (activates), NLRP3 Elicitor Proteins (activates), Reactive Oxygen Species_simple_molecule (activates), TXNIP:NLRP3_complex (activates), Ca2+_ion (activates)
   PMID 29712950, PMID 17435760, PMID 25847972, PMID 29789363, PMID 26331680, PMID 25770182
   https://identifiers.org/reactome:R-HSA-874087.2 Reactome ID: R-HSA-874087.2 NLRP3 serves as the sensor for inflammasome activation. Upon stimulation by various sources, NLRP3s form oligomers to begin inflammasome assembly (Guan et. al. 2015). Reactome ID: R-HSA-1296421.1 Reactome ID: R-HSA-844440.2 Reactome ID: R-HSA-1306876.2
- Reactive Oxygen Species_simple_molecule: level 1 if sa158 = 0; otherwise 0
   inputs: CO_simple_molecule (inhibits)
   PMID 28356568, PMID 25770182
- TXNIP: level 1 if csa1 = 1; otherwise 0
   inputs: Thioredoxin:TXNIP_complex (activates)
   Reactome ID: R-HSA-1250253.2
- proIL-18_cell (sa14): level 1 if sa93 = 1; otherwise 0
   inputs: proIL-18_rna (activates)
- proIL-1B_cell (sa15): level 1 if sa94 = 1; otherwise 0
   inputs: proIL-1B_rna (activates)
- IL-18_cell: level 1 if sa14 = 1 and csa5 = 1; otherwise 0
   inputs: proIL-18_cell (sa14) (activates), Caspase-1 Tetramer_complex (activates)
   https://identifiers.org/reactome:R-HSA-448703.4 Reactome ID: R-HSA-448703.4
- IL-1B_cell: level 1 if sa15 = 1 and csa5 = 1; otherwise 0
   inputs: proIL-1B_cell (sa15) (activates), Caspase-1 Tetramer_complex (activates)
   https://identifiers.org/reactome:R-HSA-448703.4 Reactome ID: R-HSA-448703.4
- proIL-18_cell (sa18): level 1 if sa14 = 1 and csa5 = 1; otherwise 0
   inputs: proIL-18_cell (sa14) (activates), Caspase-1 Tetramer_complex (activates)
   https://identifiers.org/reactome:R-HSA-448703.4 Reactome ID: R-HSA-448703.4
- IL-18_default_compartment: level 1 if sa16 = 1; otherwise 0
   inputs: IL-18_cell (activates)
   https://identifiers.org/reactome:R-HSA-449058.1 Reactome ID: R-HSA-449058.1
- IL-1B_default_compartment: level 1 if sa17 = 1; otherwise 0
   inputs: IL-1B_cell (activates)
   https://identifiers.org/reactome:R-HSA-449058.1 Reactome ID: R-HSA-449058.1
- p50: level 1 if sa84 = 1; otherwise 0
   inputs: p105_ubiquitinated (activates)
   PMID 31034780
   Proteolyic cleavage of p105 into p50 is enhanced by Orf3a in a TRAF3 dependant manner in human cell lines (Siu et. al. 2019).
- p105_ubiquitinated: level 1 if csa30 = 1; otherwise 0
   inputs: TRAF3:SARS Orf3a_complex_cell (csa30) (activates)
   PMID 31034780
   Ubiquitination of p105 by TRAF3 is enhanced by Orf3a and leads to proteolytic cleavage of p105 (Siu et. al. 2019).
- proIL-18_rna: level 1 if csa23 = 1; otherwise 0
   inputs: Nf-KB Complex_complex_nucleus (activates)
   PMID 31034780
- proIL-1B_rna: level 1 if csa23 = 1; otherwise 0
   inputs: Nf-KB Complex_complex_nucleus (activates)
   PMID 31034780
- TRAF3: level 1 if csa27 = 1; otherwise 0
   inputs: ASC:MAVS:TRAF3_complex_cell (csa27) (activates)
   PMID 25847972
   ASC undergoes K63-linked ubiquitination by TRAF3. This encourages ASCspeck formation and inflammasome assembly (Guan et. al. 2015)..
- MAVS: level 1 if csa27 = 1; otherwise 0
   inputs: ASC:MAVS:TRAF3_complex_cell (csa27) (activates)
   PMID 25847972
   ASC undergoes K63-linked ubiquitination by TRAF3. This encourages ASCspeck formation and inflammasome assembly (Guan et. al. 2015)..
- Ca2+_ion: level 1 if sa140 = 1 or sa146 = 1; otherwise 0
   inputs: E_Golgi apparatus (activates), E_endoplasmic reticulum-Golgi intermediate compartment (activates)
   PMID 26331680, PMID 26331680
   SARS-CoV E protein is capable of forming Ca2+ permeable ion channels in the golgi and ER/golgi intermediate compartment (ERGIC). Disruption of the Ca2+ balance in the cytoplasm activated the NLRP3 inflammasome in vitro (Nieto-Torres et. al. 2015). Possib le ion channel activity has also been observed in SARS-CoV-2 E protein (Tomar and Arkin 2020).. SARS-CoV E protein is capable of forming Ca2+ permeable ion channels in the golgi and ER/golgi intermediate compartment (ERGIC). Disruption of the Ca2+ balance in the cytoplasm activated the NLRP3 inflammasome in vitro (Nieto-Torres et. al. 2015). P
- NADP+_simple_molecule: level 1 if sa152 = 1 and sa154 = 1 and sa153 = 1 and sa161 = 1; otherwise 0
   inputs: Heme_simple_molecule (activates), O2_simple_molecule (activates), NADPH_simple_molecule (activates), HMOX1 (activates)
   https://identifiers.org/reactome:R-HSA-189398.2 Reactome ID: R-HSA-189398.2
- Biliverdin_simple_molecule: level 1 if sa152 = 1 and sa154 = 1 and sa153 = 1 and sa161 = 1; otherwise 0
   inputs: Heme_simple_molecule (activates), O2_simple_molecule (activates), NADPH_simple_molecule (activates), HMOX1 (activates)
   https://identifiers.org/reactome:R-HSA-189398.2 Reactome ID: R-HSA-189398.2
- H2O_simple_molecule: level 1 if sa152 = 1 and sa154 = 1 and sa153 = 1 and sa161 = 1; otherwise 0
   inputs: Heme_simple_molecule (activates), O2_simple_molecule (activates), NADPH_simple_molecule (activates), HMOX1 (activates)
   https://identifiers.org/reactome:R-HSA-189398.2 Reactome ID: R-HSA-189398.2
- CO_simple_molecule: level 1 if sa152 = 1 and sa154 = 1 and sa153 = 1 and sa161 = 1; otherwise 0
   inputs: Heme_simple_molecule (activates), O2_simple_molecule (activates), NADPH_simple_molecule (activates), HMOX1 (activates)
   https://identifiers.org/reactome:R-HSA-189398.2 Reactome ID: R-HSA-189398.2
- Fe2+_ion: level 1 if sa152 = 1 and sa154 = 1 and sa153 = 1 and sa161 = 1; otherwise 0
   inputs: Heme_simple_molecule (activates), O2_simple_molecule (activates), NADPH_simple_molecule (activates), HMOX1 (activates)
   https://identifiers.org/reactome:R-HSA-189398.2 Reactome ID: R-HSA-189398.2
- CASP1_cell (sa170): level 1 if csa10 = 1 and sa26 = 1; otherwise 0
   inputs: NLRP3 oligomer:ASC:proCaspase1_complex (activates), CTSG (activates)
   https://identifiers.org/reactome:R-HSA-448678.3 Reactome ID: R-HSA-448678.3
- CASP1_cell (sa171): level 1 if csa10 = 1 and sa26 = 1; otherwise 0
   inputs: NLRP3 oligomer:ASC:proCaspase1_complex (activates), CTSG (activates)
   https://identifiers.org/reactome:R-HSA-448678.3 Reactome ID: R-HSA-448678.3
- proIL-1B_cell (sa172): level 1 if sa15 = 1 and csa5 = 1; otherwise 0
   inputs: proIL-1B_cell (sa15) (activates), Caspase-1 Tetramer_complex (activates)
   https://identifiers.org/reactome:R-HSA-448703.4 Reactome ID: R-HSA-448703.4
- TXN_cell (sa175): level 1 if csa1 = 1 or sa7 = 1 and sa1 = 1; otherwise 0
   inputs: Thioredoxin:TXNIP_complex (activates), TXN_cell (sa7) (activates), Reactive Oxygen Species_simple_molecule (activates)
   Reactome ID: R-HSA-1250253.2 Reactome ID: R-HSA-1250280.1